Identification of the Key Differential Transcriptional Responses of Human Whole Blood Following TLR2 or TLR4 Ligation In-Vitro
Identification of the Key Differential Transcriptional Responses of Human Whole Blood Following TLR2 or TLR4 Ligation In-Vitro . Simon Blankley, et al. PLoS One. 2014;9(5):e97702. PMC4026482, F6

Shown at the peak of their significance, 3 and 6 hours respectively. Significantly expressed genes within the pathway (from Pam3CSK4 1202 and LPS 4777 lists) shaded red if upregulated or blue if down regulated.

Automatic matches of the figure's words to Homo sapiens gene names (unchecked): IFNA21, IFNA17, IFNA16, TNMD, IFNA7, IFNK, IFNA5, IFNA6, IFNA13, IFNA14, IFNA8, IFNA4, IFNB1, IFNW1, IRF6, IFNA2, IFNA10, IFNA1
